# ANLN
Organism: Homo sapiens
Identifier: Q9NQW6
Protein name: Anillin

Regulation collected from pathway and interaction resources:
1. ANAPC1+ANAPC10+ANAPC11+ANAPC13+ANAPC2+ANAPC4+ANAPC5+ANAPC7+CDC16+CDC23+CDC26+CDC27 complex inhibits ANLN [SIGNOR; PMID 16040610]
2. FZR1 (Fizzy-related protein homolog) inhibits ANLN [SIGNOR; PMID 16040610]
3. TP53 (Cellular tumor antigen p53) inhibits ANLN [SPIKE; PMID 1301998]
4. ESR1 (Estrogen receptor) regulates transcription of ANLN [HTRIdb; PMID 18414489]
5. Transcription factors without a cited paper, each regulates transcription of ANLN: E2F4 [ENCODE-proximal, PAZAR, RegNetwork, TRED, DoRothEA confidence A]
6. hsa-miR-424-5p targets the mRNA of ANLN [miRTarBase; PMID 19956200]
7. hsa-miR-503 targets the mRNA of ANLN [miRTarBase; PMID 19956200]

Intercellular roles and location: intracellular